Pathway figure: Current understanding of the cGAS-STING signaling pathway: Structure, regulatory mechanisms, and related diseases
Paper: Current understanding of the cGAS-STING signaling pathway: Structure, regulatory mechanisms, and related diseases. Jing Pan, et al. Zool Res. 2023 Jan 18;44(1):183-218. PMC9841179, F6
Candidate Homo sapiens genes, from OCR of the figure and alias matching: COPD, NDUFA13, HLA-DRB1

Caption: cGAS-STING and related diseases
